Organism: Shigella dysenteriae serotype 1 (strain Sd197)

Member: Thymidylate synthase, gene thyA (SDY_3044), UniProt Q32C94, EC 2.1.1.45
  dUMP + (6R)-5,10-methylene-5,6,7,8-tetrahydrofolate = 7,8-dihydrofolate + dTMP [RHEA:12104]
  Location: Cytoplasm
  Function: Catalyzes the reductive methylation of 2'-deoxyuridine-5'-monophosphate (dUMP) to 2'-deoxythymidine-5'-monophosphate (dTMP) while utilizing 5,10-methylenetetrahydrofolate (mTHF) as the methyl donor and reductant in the reaction, yielding dihydrofolate (DHF) as a by-product. This enzymatic reaction provides an intracellular de novo source of dTMP, an essential precursor for DNA biosynthesis.
  Evidence for the pathway: by sequence model

Pathway: dTTP biosynthesis (pyrimidine metabolism) in Shigella dysenteriae serotype 1 (strain Sd197).
